Causal activity model. Organism: Homo sapiens.

1. ubiquitin protein ligase activity, enabled by ZNRF1 [PMID 28593998]
   input: CAV1 [PMID 28593998]
   occurs in: plasma membrane [PMID 28593998]
   part of: positive regulation of toll-like receptor 4 signaling pathway [PMID 28593998]
   directly negatively regulates (-) step 2 (CAV1 protein sequestering activity) [PMID 28593998]
2. protein sequestering activity, enabled by CAV1 [PMID 19265160]
   input: TLR4 [PMID 19265160]
   occurs in: plasma membrane [PMID 23262137]
   part of: negative regulation of toll-like receptor 4 signaling pathway [PMID 19265160]
   directly negatively regulates (-) step 3 (TLR4 signaling receptor activity) [PMID 19265160]
3. signaling receptor activity, enabled by TLR4 [PMID 15618008]
   input: MYD88 [PMID 15618008]
   occurs in: plasma membrane [PMID 12055629]
   part of: toll-like receptor 4 signaling pathway [PMID 15618008]
   small-molecule activator (+): lipopolysaccharide
   directly positively regulates (+) step 4 (MYD88 molecular adaptor activity) [PMID 15618008]
4. molecular adaptor activity, enabled by MYD88 [PMID 9430229]
   input: PIK3R1 [PMID 19289601]
   occurs in: plasma membrane [PMID 16751103]
   part of: toll-like receptor 4 signaling pathway [PMID 16751103]
   directly positively regulates (+) step 5 (PIK3R1 phosphatidylinositol kinase activity) [PMID 9430229]
5. phosphatidylinositol kinase activity, enabled by PIK3R1 [GO_REF:0000024]
   occurs in: cytoplasm [PMID 20348923]
   part of: regulation of toll-like receptor 4 signaling pathway [PMID 19289601]

Gene products: CAV1, MYD88, PIK3R1, TLR4, ZNRF1

Model: ZNFR1-mediated TLR4 signaling pathway via CAV1 ubiquitination and degradation (Human)